MNXR200818: reaction in the MetaNetX namespace

Reaction: 2 S-adenosyl-L-homocysteine (MNXM1102167) + 3 CO2 (MNXM13) + A (MNXM35) + 2-ethyl-4,6-dihydroxy-3,5-dimethylbenzaldehyde (MNXM489021) + 4 CoA (MNXM727276) + H2O (WATER) = AH2 (MNXM1105763) + 3 malonyl-CoA (MNXM1106093) + 2 S-adenosyl-L-methionine (MNXM1363767) + propanoyl-CoA (MNXM1364266)
Not balanced or not checked.

The same reaction in each source database:
- Rhea 64504: propanoyl-CoA + 3 malonyl-CoA + AH2 + 2 S-adenosyl-L-methionine + H(+) = 2-ethyl-4,6-dihydroxy-3,5-dimethylbenzaldehyde + A + 2 S-adenosyl-L-homocysteine + 3 CO2 + 4 CoA + H2O
